MNXR169892: reaction in the MetaNetX namespace

Reaction: N-propanoyl-L-methioninate + H(+) + CoA = propanoyl-CoA + L-methionine
Mass and charge balanced.
Compounds:
- N-propanoyl-L-methioninate (MNXM1104789; chebi:136704), C8H14NO3S, charge -1, SMILES CCC(=O)N[C@@H](CCSC)C(=O)[O-]
- H(+) (MNXM1; mnx:PROTON), H, charge 1, SMILES [H+]
- CoA (MNXM727276; chebi:57287), C21H32N7O16P3S, charge -4, SMILES CC(C)(COP(=O)([O-])OP(=O)([O-])OC[C@H]1O[C@@H](N2C=NC3=C2N=CN=C3N)[C@H](O)[C@@H]1OP(=O)([O-])[O-])[C@@H](O)C(=O)NCCC(=O)NCCS
- propanoyl-CoA (MNXM1364266; chebi:57392), C24H36N7O17P3S, charge -4, SMILES CCC(=O)SCCNC(=O)CCNC(=O)[C@H](O)C(C)(C)COP(=O)([O-])OP(=O)([O-])OC[C@H]1O[C@@H](N2C=NC3=C2N=CN=C3N)[C@H](O)[C@@H]1OP(=O)([O-])[O-]
- L-methionine (MNXM738804; chebi:57844), C5H11NO2S, charge 0, SMILES CSCC[C@H]([NH3+])C(=O)[O-]

The same reaction in each source database:
- Rhea 52600: propanoyl-CoA + L-methionine = N-propanoyl-L-methioninate + CoA + H(+)
